Reaction: (6Z,9Z,12Z,15Z)-octadecatetraenoyl-CoA (MNXM1103967) + malonyl-CoA (MNXM1106093) + H(+) (MNXM1) = CO2 (MNXM13) + 3-oxo-(8Z,11Z,14Z,17Z)-eicosatetraenoyl-CoA (MNXM164249) + CoA (MNXM727276)
Mass and charge balanced.
Compounds:
- (6Z,9Z,12Z,15Z)-octadecatetraenoyl-CoA (MNXM1103967; chebi:71489), C39H58N7O17P3S, charge -4, SMILES CC/C=C\C/C=C\C/C=C\C/C=C\CCCCC(=O)SCCNC(=O)CCNC(=O)[C@H](O)C(C)(C)COP(=O)([O-])OP(=O)([O-])OC[C@H]1O[C@@H](N2C=NC3=C2N=CN=C3N)[C@H](O)[C@@H]1OP(=O)([O-])[O-]
- malonyl-CoA (MNXM1106093; chebi:57384), C24H33N7O19P3S, charge -5, SMILES CC(C)(COP(=O)([O-])OP(=O)([O-])OC[C@H]1O[C@@H](N2C=NC3=C2N=CN=C3N)[C@H](O)[C@@H]1OP(=O)([O-])[O-])[C@@H](O)C(=O)NCCC(=O)NCCSC(=O)CC(=O)[O-]
- H(+) (MNXM1; mnx:PROTON), H, charge 1, SMILES [H+]
- CO2 (MNXM13; chebi:16526), CO2, charge 0, SMILES O=C=O
- 3-oxo-(8Z,11Z,14Z,17Z)-eicosatetraenoyl-CoA (MNXM164249; chebi:71491), C41H60N7O18P3S, charge -4, SMILES CC/C=C\C/C=C\C/C=C\C/C=C\CCCCC(=O)CC(=O)SCCNC(=O)CCNC(=O)[C@H](O)C(C)(C)COP(=O)([O-])OP(=O)([O-])OC[C@H]1O[C@@H](N2C=NC3=C2N=CN=C3N)[C@H](O)[C@@H]1OP(=O)([O-])[O-]
- CoA (MNXM727276; chebi:57287), C21H32N7O16P3S, charge -4, SMILES CC(C)(COP(=O)([O-])OP(=O)([O-])OC[C@H]1O[C@@H](N2C=NC3=C2N=CN=C3N)[C@H](O)[C@@H]1OP(=O)([O-])[O-])[C@@H](O)C(=O)NCCC(=O)NCCS

The same reaction in each source database:
- BiGG: CO2 CO2 + Coenzyme A + 3-keto-eicosa-8,11,14,17-all-cis-tetraenoyl-CoA = H+ + Malonyl CoA C24H33N7O19P3S + Stearidonyl coenzyme A
- MetaCyc: malonyl-CoA + stearidonoyl-CoA + H+ => (8Z,11Z,14Z,17Z)-3-oxoicosatetraenoyl-CoA + coenzyme A + CO2
- Rhea: (6Z,9Z,12Z,15Z)-octadecatetraenoyl-CoA + malonyl-CoA + H(+) = 3-oxo-(8Z,11Z,14Z,17Z)-eicosatetraenoyl-CoA + CO2 + CoA
- ModelSEED: H+ + Malonyl-CoA + Stearidonoyl-CoA = CoA + CO2 + (8Z,11Z,14Z,17Z)-3-oxoicosa-8,11,14,17-tetraenoyl-CoA
- VMH: h + stearidonyl coenzyme A + Malonyl-CoA => Carbon dioxide + Coenzyme A + 3-keto-eicosa-8,11,14,17-all-cis-tetraenoyl-CoA
- VMH: h + Malonyl-CoA + stearidonyl coenzyme A => Carbon dioxide + Coenzyme A + 3-keto-eicosa-8,11,14,17-all-cis-tetraenoyl-CoA

Names: RE3110
EC numbers: 2.3.1
Source identifiers: BiGG RE3110C, MetaCyc RXN-16019, Rhea 35391, ModelSEED rxn47720, VMH RE3110C, VMH RE3110R
MetaNetX MNXR103792
